Cers4 (MGI:MGI:1914510)
Organism: Mus musculus
Type: Gene Ontology causal activity model

Annotated activities:
- Cers4 acts causally upstream of or within ceramide biosynthetic process [PMID 15823095]
- Cers4 acts causally upstream of or within sphingolipid biosynthetic process [PMID 15823095]
- Cers4 has sphingosine N-acyltransferase activity [PMID 15823095]
Other statements:
- Cers4 (located in endoplasmic reticulum) [PMID 12912983]